Ttc21a: innate immunity interactions
Curated in InnateDB. Organism: Mus musculus.

Stat4 interacts with Ttc21a (transcriptional regulation; Ttc21a dna). chromatin immunoprecipitation array, CD4-positive helper T cell, PMID 19710469